Kinetic measurements of one enzymatic reaction
Streptococcus pyogenes: streptopain (EC 3.4.22.10), speB (P0C0J0). Source: Substrate specificity of the streptococcal cysteine protease (PMID 11553627).
  - forward direction
  values for wildtype, pH 7.0: kcat/Km(2-Aminobenzoyl-SAAIKAGA-3-nitrotyrosine) 2.6e+04 M^-1 s^-1

Reaction: 2-Aminobenzoyl-SAAIKAGA-3-nitrotyrosine + H2O <-> 2-Aminobenzoyl-SAAIK + AGA-3-nitrotyrosine (SABIO-RK)